DCLRE1B (Homo sapiens): relations recorded in Comparative Toxicogenomics Database
Gene-to-gene relations here were derived automatically, often by joining two papers through a shared chemical. They need not mean that one gene acts on the other.

DCLRE1B is affected by Arsenic [PMID 25304211]; CGP 52608 [PMID 28238834]; Enterolactone [PMID 19167446]; N(alpha)-methyl-L-tryptophan [PMID 31054353]; Resveratrol [PMID 19167446]; all-trans-retinoic acid [PMID 33167477]; arecoline [PMID 17682004]; benzo[a]pyrene [PMID 22228805, 32234424]; benzo[a]pyrene diol epoxide I [PMID 20382639]; bisphenol A [PMID 25181051, 29275510, 34947998]; cannabidiol [PMID 36519830]; coumestrol [PMID 19167446]; cyclosporin A [PMID 25562108]; dioxygen [PMID 26516004]; doxorubicin [PMID 29803840]; formaldehyde [PMID 20655997]; leflunomide [PMID 28988120]; nickel atom [PMID 24768652, 25583101]; paracetamol [PMID 22230336, 33387578]; rifampicin [PMID 24552687]; sodium arsenite [PMID 28595984, 34032870]; valproic acid [PMID 23179753, 25979313].
DCLRE1B is in a complex with RORA.